Pathway figure: Bladder cancer stem cells: clonal origin and therapeutic perspectives
Paper: Bladder cancer stem cells: clonal origin and therapeutic perspectives. Yi Li, et al. Oncotarget. 2017 Sep 12;8(39):66668-66679. PMC5630446, F4
Automatic matches of the figure's words to Homo sapiens gene names (unchecked): GSK3B, APC, CTNNB1

Caption: . Wnt signaling pathway.
